Curated chemical-gene interactions, Comparative Toxicogenomics Database
Organism: Chlorocebus aethiops

The compound results in increased expression of protein:
- GSTA1, GSTA4, GSTM1 (PMID 12020353)

The compound results in increased localization of protein:
- GSTA4 (PMID 12020353)

The compound results in increased activity of protein:
- HSPA1A (PMID 12020353)

Compound: 4-hydroxy-2-nonenal (MeSH C027576)
